Reaction: adenosine 3',5'-bisphosphate (MNXM1103458) + H(+) (MNXM1) + 17Alpha-Hydroxypregnenolone Sulfate (MNXM734396) = 3'-phosphoadenylyl sulfate (MNXM1104555) + 17alpha-hydroxypregnenolone (MNXM730460)
Mass and charge balanced.

The same reaction in each source database:
- BiGG: H+ + Adenosine 3',5'-bisphosphate + 17Alpha-Hydroxypregnenolone Sulfate = 3'-Phosphoadenylyl sulfate + 17alpha-Hydroxypregnenolone
- VMH: Phosphoadenosine phosphosulfate + 17alpha-hydroxypregnenolone => h + adenosine 3,5-bismonophosphate(4-) + 17alpha-hydroxypregnenolone sulfate

Names: Alcohol Sulfotransferase

Source identifiers: BiGG HMR_1962, VMH HMR_1962
MetaNetX MNXR158464
